Curated chemical-gene interactions, Comparative Toxicogenomics Database (part 8 of 14)
Organism: Homo sapiens

- [[Gasoline co-treated with Ethanol] results in increased abundance of [Particulate Matter co-treated with the compound]] which results in decreased expression of LSS mRNA (PMID 29432896)
- [Gasoline results in increased abundance of [Particulate Matter co-treated with the compound]] which results in decreased expression of LSS mRNA (PMID 29432896)
- [Gasoline results in increased abundance of [Particulate Matter co-treated with the compound]] which results in increased expression of LTAP1 mRNA (PMID 29432896)
- [[Gasoline co-treated with Ethanol] results in increased abundance of [Particulate Matter co-treated with the compound]] which results in increased expression of LTBP4 mRNA (PMID 29432896)
- [[Gasoline co-treated with 1-Butanol] results in increased abundance of [Particulate Matter co-treated with the compound]] which results in increased expression of LTBR mRNA (PMID 29432896)
- [Gasoline results in increased abundance of [Particulate Matter co-treated with the compound]] which results in increased expression of LTBR mRNA (PMID 29432896)
- [[Gasoline co-treated with isobutyl alcohol] results in increased abundance of [Particulate Matter co-treated with the compound]] which results in decreased expression of LUZP1 mRNA (PMID 29432896)
- [[Gasoline co-treated with 1-Butanol] results in increased abundance of [Particulate Matter co-treated with the compound]] which results in increased expression of LYN mRNA (PMID 29432896)
- [[Gasoline co-treated with isobutyl alcohol] results in increased abundance of [Particulate Matter co-treated with the compound]] which results in decreased expression of LYRM2 mRNA (PMID 29432896)
- [Gasoline results in increased abundance of [Particulate Matter co-treated with the compound]] which results in increased expression of MAFF mRNA (PMID 29432896)
- [[Gasoline co-treated with 1-Butanol] results in increased abundance of [Particulate Matter co-treated with the compound]] which results in increased expression of MAFG mRNA (PMID 29432896)
- [Gasoline results in increased abundance of [Particulate Matter co-treated with the compound]] which results in increased expression of MAFG mRNA (PMID 29432896)
- [Gasoline results in increased abundance of [Particulate Matter co-treated with the compound]] which results in decreased expression of MAMLD1 mRNA (PMID 29432896)
- [[Gasoline co-treated with isobutyl alcohol] results in increased abundance of [Particulate Matter co-treated with the compound]] which results in decreased expression of MANF mRNA (PMID 29432896)
- [Gasoline results in increased abundance of [Particulate Matter co-treated with the compound]] which results in increased expression of MAP1LC3B mRNA (PMID 29432896)
- [[Gasoline co-treated with Ethanol] results in increased abundance of [Particulate Matter co-treated with the compound]] which results in increased expression of MAP7D1 mRNA (PMID 29432896)
- [[Gasoline co-treated with isobutyl alcohol] results in increased abundance of [Particulate Matter co-treated with the compound]] which results in increased expression of MAP7D1 mRNA (PMID 29432896)
- [[Gasoline co-treated with 1-Butanol] results in increased abundance of [Particulate Matter co-treated with the compound]] which results in increased expression of MAPK13 mRNA (PMID 29432896)
- [[Gasoline co-treated with 1-Butanol] results in increased abundance of [Particulate Matter co-treated with the compound]] which results in increased expression of MAPK3 mRNA (PMID 29432896)
- [[Gasoline co-treated with 1-Butanol] results in increased abundance of [Particulate Matter co-treated with the compound]] which results in increased expression of MAPKAPK2 mRNA (PMID 29432896)
- [Gasoline results in increased abundance of [Particulate Matter co-treated with the compound]] which results in increased expression of MAPKAPK2 mRNA (PMID 29432896)
- [[Gasoline co-treated with Ethanol] results in increased abundance of [Particulate Matter co-treated with the compound]] which results in increased expression of MAPRE2 mRNA (PMID 29432896)
- [[Gasoline co-treated with 1-Butanol] results in increased abundance of [Particulate Matter co-treated with the compound]] which results in increased expression of MARS1 mRNA (PMID 29432896)
- [[Gasoline co-treated with isobutyl alcohol] results in increased abundance of [Particulate Matter co-treated with the compound]] which results in decreased expression of MAT2B mRNA (PMID 29432896)
- [[Gasoline co-treated with isobutyl alcohol] results in increased abundance of [Particulate Matter co-treated with the compound]] which results in increased expression of MBTPS1 mRNA (PMID 29432896)
- [[Gasoline co-treated with 1-Butanol] results in increased abundance of [Particulate Matter co-treated with the compound]] which results in increased expression of MCM5 mRNA (PMID 29432896)
- [[Gasoline co-treated with Ethanol] results in increased abundance of [Particulate Matter co-treated with the compound]] which results in increased expression of MCM5 mRNA (PMID 29432896)
- [[Gasoline co-treated with 1-Butanol] results in increased abundance of [Particulate Matter co-treated with the compound]] which results in decreased expression of MCM6 mRNA (PMID 29432896)
- [[Gasoline co-treated with isobutyl alcohol] results in increased abundance of [Particulate Matter co-treated with the compound]] which results in decreased expression of MCM7 mRNA (PMID 29432896)
- [[Gasoline co-treated with 1-Butanol] results in increased abundance of [Particulate Matter co-treated with the compound]] which results in decreased expression of MCM8 mRNA (PMID 29432896)
- [[Gasoline co-treated with 1-Butanol] results in increased abundance of [Particulate Matter co-treated with the compound]] which results in increased expression of MDK mRNA (PMID 29432896)
- [Gasoline results in increased abundance of [Particulate Matter co-treated with the compound]] which results in increased expression of MDK mRNA (PMID 29432896)
- [Gasoline results in increased abundance of [Particulate Matter co-treated with the compound]] which results in increased expression of MED15 mRNA (PMID 29432896)
- [[Gasoline co-treated with 1-Butanol] results in increased abundance of [Particulate Matter co-treated with the compound]] which results in decreased expression of MED20 mRNA (PMID 29432896)
- [[Gasoline co-treated with Ethanol] results in increased abundance of [Particulate Matter co-treated with the compound]] which results in decreased expression of MED20 mRNA (PMID 29432896)
- [Gasoline results in increased abundance of [Particulate Matter co-treated with the compound]] which results in decreased expression of MED20 mRNA (PMID 29432896)
- [[Gasoline co-treated with 1-Butanol] results in increased abundance of [Particulate Matter co-treated with the compound]] which results in increased expression of MED24 mRNA (PMID 29432896)
- [[Gasoline co-treated with isobutyl alcohol] results in increased abundance of [Particulate Matter co-treated with the compound]] which results in decreased expression of MED7 mRNA (PMID 29432896)
- [[Gasoline co-treated with Ethanol] results in increased abundance of [Particulate Matter co-treated with the compound]] which results in decreased expression of METAP1 mRNA (PMID 29432896)
- [Gasoline results in increased abundance of [Particulate Matter co-treated with the compound]] which results in increased expression of METTL21A mRNA (PMID 29432896)
- [[Gasoline co-treated with Ethanol] results in increased abundance of [Particulate Matter co-treated with the compound]] which results in decreased expression of METTL5 mRNA (PMID 29432896)
- [[Gasoline co-treated with 1-Butanol] results in increased abundance of [Particulate Matter co-treated with the compound]] which results in decreased expression of MGARP mRNA (PMID 29432896)
- [[Gasoline co-treated with isobutyl alcohol] results in increased abundance of [Particulate Matter co-treated with the compound]] which results in decreased expression of MGARP mRNA (PMID 29432896)
- [Gasoline results in increased abundance of [Particulate Matter co-treated with the compound]] which results in decreased expression of MGARP mRNA (PMID 29432896)
- [[Gasoline co-treated with 1-Butanol] results in increased abundance of [Particulate Matter co-treated with the compound]] which results in decreased expression of MGAT2 mRNA (PMID 29432896)
- [[Gasoline co-treated with Ethanol] results in increased abundance of [Particulate Matter co-treated with the compound]] which results in decreased expression of MGAT2 mRNA (PMID 29432896)
- [[Gasoline co-treated with isobutyl alcohol] results in increased abundance of [Particulate Matter co-treated with the compound]] which results in decreased expression of MGAT2 mRNA (PMID 29432896)
- [Gasoline results in increased abundance of [Particulate Matter co-treated with the compound]] which results in decreased expression of MGAT2 mRNA (PMID 29432896)
- [[Gasoline co-treated with 1-Butanol] results in increased abundance of [Particulate Matter co-treated with the compound]] which results in increased expression of MGAT4B mRNA (PMID 29432896)
- [[Gasoline co-treated with 1-Butanol] results in increased abundance of [Particulate Matter co-treated with the compound]] which results in increased expression of MIB2 mRNA (PMID 29432896)
- [[Gasoline co-treated with Ethanol] results in increased abundance of [Particulate Matter co-treated with the compound]] which results in increased expression of MIB2 mRNA (PMID 29432896)
- [Gasoline results in increased abundance of [Particulate Matter co-treated with the compound]] which results in decreased expression of MICA mRNA (PMID 29432896)
- [Gasoline results in increased abundance of [Particulate Matter co-treated with the compound]] which results in increased expression of MICALL1 mRNA (PMID 29432896)
- [[Gasoline co-treated with 1-Butanol] results in increased abundance of [Particulate Matter co-treated with the compound]] which results in decreased expression of MID1 mRNA (PMID 29432896)
- [Gasoline results in increased abundance of [Particulate Matter co-treated with the compound]] which results in decreased expression of MID1 mRNA (PMID 29432896)
- [Gasoline results in increased abundance of [Particulate Matter co-treated with the compound]] which results in increased expression of MID1IP1 mRNA (PMID 29432896)
- [[Gasoline co-treated with Ethanol] results in increased abundance of [Particulate Matter co-treated with the compound]] which results in decreased expression of MITD1 mRNA (PMID 29432896)
- [[Gasoline co-treated with 1-Butanol] results in increased abundance of [Particulate Matter co-treated with the compound]] which results in decreased expression of MKKS mRNA (PMID 29432896)
- [[Gasoline co-treated with 1-Butanol] results in increased abundance of [Particulate Matter co-treated with the compound]] which results in increased expression of MLF2 mRNA (PMID 29432896)
- [[Gasoline co-treated with 1-Butanol] results in increased abundance of [Particulate Matter co-treated with the compound]] which results in decreased expression of MLKL mRNA (PMID 29432896)
- [[Gasoline co-treated with isobutyl alcohol] results in increased abundance of [Particulate Matter co-treated with the compound]] which results in decreased expression of MLKL mRNA (PMID 29432896)
- [[Gasoline co-treated with isobutyl alcohol] results in increased abundance of [Particulate Matter co-treated with the compound]] which results in decreased expression of MMACHC mRNA (PMID 29432896)
- [[Gasoline co-treated with Ethanol] results in increased abundance of [Particulate Matter co-treated with the compound]] which results in increased expression of MMS19 mRNA (PMID 29432896)
- [[Gasoline co-treated with isobutyl alcohol] results in increased abundance of [Particulate Matter co-treated with the compound]] which results in increased expression of MMS19 mRNA (PMID 29432896)
- [[Gasoline co-treated with 1-Butanol] results in increased abundance of [Particulate Matter co-treated with the compound]] which results in increased expression of MOCOS mRNA (PMID 29432896)
- [Gasoline results in increased abundance of [Particulate Matter co-treated with the compound]] which results in increased expression of MOK mRNA (PMID 29432896)
- [[Gasoline co-treated with isobutyl alcohol] results in increased abundance of [Particulate Matter co-treated with the compound]] which results in decreased expression of MPDZ mRNA (PMID 29432896)
- [[Gasoline co-treated with 1-Butanol] results in increased abundance of [Particulate Matter co-treated with the compound]] which results in increased expression of MPZL2 mRNA (PMID 29432896)
- [[Gasoline co-treated with Ethanol] results in increased abundance of [Particulate Matter co-treated with the compound]] which results in increased expression of MPZL2 mRNA (PMID 29432896)
- [[Gasoline co-treated with isobutyl alcohol] results in increased abundance of [Particulate Matter co-treated with the compound]] which results in increased expression of MPZL2 mRNA (PMID 29432896)
- [Gasoline results in increased abundance of [Particulate Matter co-treated with the compound]] which results in increased expression of MPZL2 mRNA (PMID 29432896)
- [[Gasoline co-treated with Ethanol] results in increased abundance of [Particulate Matter co-treated with the compound]] which results in decreased expression of MRPL3 mRNA (PMID 29432896)
- [[Gasoline co-treated with 1-Butanol] results in increased abundance of [Particulate Matter co-treated with the compound]] which results in decreased expression of MRPL32 mRNA (PMID 29432896)
- [[Gasoline co-treated with isobutyl alcohol] results in increased abundance of [Particulate Matter co-treated with the compound]] which results in decreased expression of MRPL32 mRNA (PMID 29432896)
- [Gasoline results in increased abundance of [Particulate Matter co-treated with the compound]] which results in decreased expression of MRPL33 mRNA (PMID 29432896)
- [[Gasoline co-treated with isobutyl alcohol] results in increased abundance of [Particulate Matter co-treated with the compound]] which results in decreased expression of MRPL35 mRNA (PMID 29432896)
- [[Gasoline co-treated with 1-Butanol] results in increased abundance of [Particulate Matter co-treated with the compound]] which results in increased expression of MRPL4 mRNA (PMID 29432896)
- [[Gasoline co-treated with Ethanol] results in increased abundance of [Particulate Matter co-treated with the compound]] which results in increased expression of MRPL41 mRNA (PMID 29432896)
- [[Gasoline co-treated with Ethanol] results in increased abundance of [Particulate Matter co-treated with the compound]] which results in increased expression of MRPL55 mRNA (PMID 29432896)
- [Gasoline results in increased abundance of [Particulate Matter co-treated with the compound]] which results in decreased expression of MRPL57 mRNA (PMID 29432896)
- [[Gasoline co-treated with 1-Butanol] results in increased abundance of [Particulate Matter co-treated with the compound]] which results in decreased expression of MRPS17 mRNA (PMID 29432896)
- [[Gasoline co-treated with isobutyl alcohol] results in increased abundance of [Particulate Matter co-treated with the compound]] which results in decreased expression of MRPS18C mRNA (PMID 29432896)
- [[Gasoline co-treated with isobutyl alcohol] results in increased abundance of [Particulate Matter co-treated with the compound]] which results in decreased expression of MRPS21 mRNA (PMID 29432896)
- [[Gasoline co-treated with 1-Butanol] results in increased abundance of [Particulate Matter co-treated with the compound]] which results in decreased expression of MRPS31 mRNA (PMID 29432896)
- [[Gasoline co-treated with 1-Butanol] results in increased abundance of [Particulate Matter co-treated with the compound]] which results in decreased expression of MSH3 mRNA (PMID 29432896)
- [[Gasoline co-treated with isobutyl alcohol] results in increased abundance of [Particulate Matter co-treated with the compound]] which results in decreased expression of MSH3 mRNA (PMID 29432896)
- [[Gasoline co-treated with 1-Butanol] results in increased abundance of [Particulate Matter co-treated with the compound]] which results in increased expression of MSN mRNA (PMID 29432896)
- [Gasoline results in increased abundance of [Particulate Matter co-treated with the compound]] which results in increased expression of MSN mRNA (PMID 29432896)
- [[Gasoline co-treated with 1-Butanol] results in increased abundance of [Particulate Matter co-treated with the compound]] which results in increased expression of MT1F mRNA (PMID 29432896)
- [[Gasoline co-treated with 1-Butanol] results in increased abundance of [Particulate Matter co-treated with the compound]] which results in increased expression of MT1H mRNA (PMID 29432896)
- [[Gasoline co-treated with 1-Butanol] results in increased abundance of [Particulate Matter co-treated with the compound]] which results in increased expression of MT1IP mRNA (PMID 29432896)
- [[Gasoline co-treated with 1-Butanol] results in increased abundance of [Particulate Matter co-treated with the compound]] which results in increased expression of MT1M mRNA (PMID 29432896)
- [Gasoline results in increased abundance of [Particulate Matter co-treated with the compound]] which results in increased expression of MT1M mRNA (PMID 29432896)
- [[Gasoline co-treated with isobutyl alcohol] results in increased abundance of [Particulate Matter co-treated with the compound]] which results in decreased expression of MT1X mRNA (PMID 29432896)
- [Gasoline results in increased abundance of [Particulate Matter co-treated with the compound]] which results in decreased expression of MT1X mRNA (PMID 29432896)
- [[Gasoline co-treated with isobutyl alcohol] results in increased abundance of [Particulate Matter co-treated with the compound]] which results in decreased expression of MT2A mRNA (PMID 29432896)
- [Gasoline results in increased abundance of [Particulate Matter co-treated with the compound]] which results in increased expression of MTDH mRNA (PMID 29432896)
- [[Gasoline co-treated with isobutyl alcohol] results in increased abundance of [Particulate Matter co-treated with the compound]] which results in decreased expression of MTFR2 mRNA (PMID 29432896)
- [[Gasoline co-treated with 1-Butanol] results in increased abundance of [Particulate Matter co-treated with the compound]] which results in increased expression of MTHFD1L mRNA (PMID 29432896)
- [[Gasoline co-treated with 1-Butanol] results in increased abundance of [Particulate Matter co-treated with the compound]] which results in increased expression of MTHFD2 mRNA (PMID 29432896)
- [Gasoline results in increased abundance of [Particulate Matter co-treated with the compound]] which results in increased expression of MTHFD2 mRNA (PMID 29432896)
- [[Gasoline co-treated with isobutyl alcohol] results in increased abundance of [Particulate Matter co-treated with the compound]] which results in decreased expression of MTIF3 mRNA (PMID 29432896)
- [[Gasoline co-treated with 1-Butanol] results in increased abundance of [Particulate Matter co-treated with the compound]] which results in increased expression of MTND5P10 mRNA (PMID 29432896)
- [[Gasoline co-treated with isobutyl alcohol] results in increased abundance of [Particulate Matter co-treated with the compound]] which results in decreased expression of MTURN mRNA (PMID 29432896)
- [Gasoline results in increased abundance of [Particulate Matter co-treated with the compound]] which results in increased expression of MTX2 mRNA (PMID 29432896)
- [Gasoline results in increased abundance of [Particulate Matter co-treated with the compound]] which results in increased expression of MUC1 mRNA (PMID 29432896)
- [[Gasoline co-treated with 1-Butanol] results in increased abundance of [Particulate Matter co-treated with the compound]] which results in decreased expression of MUTYH mRNA (PMID 29432896)
- [[Gasoline co-treated with isobutyl alcohol] results in increased abundance of [Particulate Matter co-treated with the compound]] which results in decreased expression of MVD mRNA (PMID 29432896)
- [[Gasoline co-treated with 1-Butanol] results in increased abundance of [Particulate Matter co-treated with the compound]] which results in increased expression of MVP mRNA (PMID 29432896)
- [[Gasoline co-treated with 1-Butanol] results in increased abundance of [Particulate Matter co-treated with the compound]] which results in decreased expression of MXD4 mRNA (PMID 29432896)
- [[Gasoline co-treated with Ethanol] results in increased abundance of [Particulate Matter co-treated with the compound]] which results in decreased expression of MXRA7 mRNA (PMID 29432896)
- [Gasoline results in increased abundance of [Particulate Matter co-treated with the compound]] which results in decreased expression of MXRA7 mRNA (PMID 29432896)
- [[Gasoline co-treated with isobutyl alcohol] results in increased abundance of [Particulate Matter co-treated with the compound]] which results in increased expression of MYADM mRNA (PMID 29432896)
- [Gasoline results in increased abundance of [Particulate Matter co-treated with the compound]] which results in decreased expression of MYADM mRNA (PMID 29432896)
- [[Gasoline co-treated with Ethanol] results in increased abundance of [Particulate Matter co-treated with the compound]] which results in increased expression of MYDGF mRNA (PMID 29432896)
- [[Gasoline co-treated with 1-Butanol] results in increased abundance of [Particulate Matter co-treated with the compound]] which results in increased expression of MYH9 mRNA (PMID 29432896)
- [[Gasoline co-treated with isobutyl alcohol] results in increased abundance of [Particulate Matter co-treated with the compound]] which results in increased expression of MYH9 mRNA (PMID 29432896)
- [Gasoline results in increased abundance of [Particulate Matter co-treated with the compound]] which results in increased expression of MYH9 mRNA (PMID 29432896)
- [[Gasoline co-treated with isobutyl alcohol] results in increased abundance of [Particulate Matter co-treated with the compound]] which results in decreased expression of MYL6 mRNA (PMID 29432896)
- [[Gasoline co-treated with isobutyl alcohol] results in increased abundance of [Particulate Matter co-treated with the compound]] which results in decreased expression of MYL6B mRNA (PMID 29432896)
- [[Gasoline co-treated with 1-Butanol] results in increased abundance of [Particulate Matter co-treated with the compound]] which results in increased expression of MYL9 mRNA (PMID 29432896)
- [[Gasoline co-treated with isobutyl alcohol] results in increased abundance of [Particulate Matter co-treated with the compound]] which results in increased expression of MYL9 mRNA (PMID 29432896)
- [[Gasoline co-treated with isobutyl alcohol] results in increased abundance of [Particulate Matter co-treated with the compound]] which results in increased expression of MYO1B mRNA (PMID 29432896)
- [[Gasoline co-treated with 1-Butanol] results in increased abundance of [Particulate Matter co-treated with the compound]] which results in increased expression of MYOF mRNA (PMID 29432896)
- [Gasoline results in increased abundance of [Particulate Matter co-treated with the compound]] which results in increased expression of MYOF mRNA (PMID 29432896)
- [[Gasoline co-treated with 1-Butanol] results in increased abundance of [Particulate Matter co-treated with the compound]] which affects the expression of MZF1 mRNA (PMID 29432896)
- [[Gasoline co-treated with Ethanol] results in increased abundance of [Particulate Matter co-treated with the compound]] which results in increased expression of MZF1 mRNA (PMID 29432896)
- [[Gasoline co-treated with isobutyl alcohol] results in increased abundance of [Particulate Matter co-treated with the compound]] which results in decreased expression of MZF1 mRNA (PMID 29432896)
- [Gasoline results in increased abundance of [Particulate Matter co-treated with the compound]] which results in decreased expression of MZF1 mRNA (PMID 29432896)
- [[Gasoline co-treated with Ethanol] results in increased abundance of [Particulate Matter co-treated with the compound]] which results in decreased expression of MZT1 mRNA (PMID 29432896)
- [[Gasoline co-treated with isobutyl alcohol] results in increased abundance of [Particulate Matter co-treated with the compound]] which results in increased expression of MZT2A mRNA (PMID 29432896)
- [[Gasoline co-treated with 1-Butanol] results in increased abundance of [Particulate Matter co-treated with the compound]] which results in increased expression of NALT1 mRNA (PMID 29432896)
- [[Gasoline co-treated with isobutyl alcohol] results in increased abundance of [Particulate Matter co-treated with the compound]] which results in decreased expression of NASP mRNA (PMID 29432896)
- NAT1 protein results in increased acetylation of the compound (PMID 15122594)
- NAT2 gene polymorphism affects the secretion of the compound (PMID 21359562)
- NAT2 protein results in increased acetylation of the compound (PMID 15122594)
- [[Gasoline co-treated with Ethanol] results in increased abundance of [Particulate Matter co-treated with the compound]] which results in increased expression of NAT9 mRNA (PMID 29432896)
- [[Gasoline co-treated with Ethanol] results in increased abundance of [Particulate Matter co-treated with the compound]] which results in decreased expression of NAV2 mRNA (PMID 29432896)
- [[Gasoline co-treated with isobutyl alcohol] results in increased abundance of [Particulate Matter co-treated with the compound]] which results in decreased expression of NAV2 mRNA (PMID 29432896)
- [Gasoline results in increased abundance of [Particulate Matter co-treated with the compound]] which results in decreased expression of NAV2 mRNA (PMID 29432896)
- [[Gasoline co-treated with isobutyl alcohol] results in increased abundance of [Particulate Matter co-treated with the compound]] which results in decreased expression of NCAPD2 mRNA (PMID 29432896)
- [Gasoline results in increased abundance of [Particulate Matter co-treated with the compound]] which results in decreased expression of NCAPD2 mRNA (PMID 29432896)
- [[Gasoline co-treated with Ethanol] results in increased abundance of [Particulate Matter co-treated with the compound]] which results in decreased expression of NCK1 mRNA (PMID 29432896)
- [[Gasoline co-treated with 1-Butanol] results in increased abundance of [Particulate Matter co-treated with the compound]] which results in decreased expression of NCKIPSD mRNA (PMID 29432896)
- [Gasoline results in increased abundance of [Particulate Matter co-treated with the compound]] which results in decreased expression of NCKIPSD mRNA (PMID 29432896)
- [Gasoline results in increased abundance of [Particulate Matter co-treated with the compound]] which results in increased expression of NCOA7 mRNA (PMID 29432896)
- [[Gasoline co-treated with 1-Butanol] results in increased abundance of [Particulate Matter co-treated with the compound]] which results in increased expression of NCSTN mRNA (PMID 29432896)
- [[Gasoline co-treated with 1-Butanol] results in increased abundance of [Particulate Matter co-treated with the compound]] which results in increased expression of NDRG1 mRNA (PMID 29432896)
- [[Gasoline co-treated with Ethanol] results in increased abundance of [Particulate Matter co-treated with the compound]] which results in increased expression of NDRG1 mRNA (PMID 29432896)
- [[Gasoline co-treated with isobutyl alcohol] results in increased abundance of [Particulate Matter co-treated with the compound]] which results in increased expression of NDRG1 mRNA (PMID 29432896)
- [Gasoline results in increased abundance of [Particulate Matter co-treated with the compound]] which results in increased expression of NDRG1 mRNA (PMID 29432896)
- [[Gasoline co-treated with 1-Butanol] results in increased abundance of [Particulate Matter co-treated with the compound]] which results in increased expression of NDUFA11 mRNA (PMID 29432896)
- [[Gasoline co-treated with isobutyl alcohol] results in increased abundance of [Particulate Matter co-treated with the compound]] which results in decreased expression of NDUFA12 mRNA (PMID 29432896)
- [[Gasoline co-treated with 1-Butanol] results in increased abundance of [Particulate Matter co-treated with the compound]] which results in increased expression of NDUFA3 mRNA (PMID 29432896)

Compound: Polycyclic Aromatic Hydrocarbons (MeSH D011084)
